Data on one enzyme class from the literature (BRENDA)
Reaction: NAD+ + [dinitrogen reductase]-L-arginine = nicotinamide + [dinitrogen reductase]-Nomega-alpha-(ADP-D-ribosyl)-L-arginine

Lowery, R.G.; Ludden, P.W. Purification and properties of dinitrogenase reductase ADP-ribosyltransferase from the photosynthetic bacterium Rhodospirillum rubrum (1988), J. Biol. Chem., 263, 16714-16719.
Organisms: Rhodospirillum rubrum
Natural substrates and products: NAD+ + [dinitrogen reductase] -> ? (involved in regulation of nitrogenase EC 1.18.6.1 activity)
Substrates and products: etheno-NAD+ + [dinitrogen reductase] -> ?; NAD+ + [dinitrogen reductase] -> nicotinamide + ADP-D-ribosyl-[dinitrogen reductase] (high specificity for acceptor substrate, the only acceptor is dinitrogen reductase); nicotinamide guanine dinucleotide + [dinitrogen reductase] -> ?; nicotinamide hypoxanthine dinucleotide + [dinitrogen reductase] -> ?
Inhibitors (-): 3-aminobenzamide; KCl (reversible); NaBr (strong); NaCl (reversible); NADH; NADP+; nicotinamide
KM: 2 mM for NAD+
Specific activity: 0.077 µmol/min/mg
Localisation: soluble
Subunits: monomer (1 * 29000, SDS-PAGE)
Molecular weight: 29000 Da (1 * 29000, SDS-PAGE); 30900 Da (gel filtration)
pH optimum: 7
Temperature optimum: 30 °C (assay at)
Stability: ADP and NaCl stabilize during purification and storage; desalting procedures during purification inactivate; DTT stabilizes during purification; extremely unstable in crude extract or partially purified preparation; one freeze-thawing cycle leads to 50% loss of activity, ADP stabilizes
Storage: -80°C, in liquid N2; 0°C, in 0.2 M NaCl and 1 mM ADP, 18 h
Purification: to near homogeneity

Fitzmaurice, W.P.; Saari, L.L.; Lowery, R.G.; Ludden, P.W.; Roberts, G.P. Genes coding for the reversible ADP-ribosylation system of dinitrogenase reductase from Rhodospirillum rubrum (1989), Mol. Gen. Genet., 218, 340-347.
Organisms: Rhodospirillum rubrum, Rhodospirillum rubrum UR2
Natural substrates and products: NAD+ + [dinitrogen reductase] -> ? (involved in regulation of nitrogenase EC 1.18.6.1 through reversible ADP-ribosylation of one of the two identical subunits of dinitrogenase reductase (i.e. component II or iron protein)) [Rhodospirillum rubrum, Rhodospirillum rubrum UR2]; NAD+ + [dinitrogen reductase] -> ? (involved in regulation of nitrogenase EC 1.18.6.1 activity) [Rhodospirillum rubrum, Rhodospirillum rubrum UR2]
Substrates and products: NAD+ + [dinitrogen reductase] -> nicotinamide + ADP-D-ribosyl-[dinitrogen reductase] (high specificity for acceptor substrate, the only acceptor is dinitrogen reductase) [Rhodospirillum rubrum, Rhodospirillum rubrum UR2]

Lowery, R.G.; Ludden, P.W. Effect of nucleotides on the activity of dinitrogenase reductase ADP-ribosyltransferase from Rhodospirillum rubrum (1989), Biochemistry, 28, 4956-4961.
Organisms: Rhodospirillum rubrum
Substrates and products: NAD+ + [dinitrogen reductase] -> nicotinamide + ADP-D-ribosyl-[dinitrogen reductase] (high specificity for acceptor substrate, the only acceptor is dinitrogen reductase)
Cofactors: 2'-deoxy-ADP (activation)
Activators (+): 2'-deoxy-ADP (activation); ADP-beta-S (i.e. adenosine 5'-O-(2-thiodiphosphate), activation); MgADP- (stimulation by binding to dinitrogen reductase (not from Azotobacter vinelandii), no activation by ATP, GDP, IDP, etheno-ADP, AMP-CH2-P, 8-bromo-ADP)
Inhibitors (-): ATP (in the presence of ADP, 63% inhibition at 1,5 mM); MgATP2- (in the presence of Mg-ADP)
KM: 0.7 mM for NAD+ (cosubstrate ADP-D-ribosyl-[dinitrogen reductase] from Azotobacter vinelandii, in the absence of MgADP-); 2 mM for NAD+ (cosubstrate native ADP-D-ribosyl-[dinitrogen reductase], in the presence of MgADP-); 2.5 mM for NAD+ (cosubstrate ADP-D-ribosyl-[dinitrogen reductase] from Klebsiella pneumoniae, in the absence of MgADP-)
Specific activity: 0.004-0.015 µmol/min/mg
Temperature optimum: 30 °C (assay at)
Stability: bovine serum albumin increases stability towards freeze thawing in the absence of ADP

Fu, H.A.; Wirt, H.J.; Burris, R.H.; Roberts, G.P. Functional expression of a Rhodospirillum rubrum gene encoding dinitrogenase reductase ADP-ribosyltransferase in enteric bacteria (1989), Gene, 85, 153-160.
Organisms: Rhodospirillum rubrum
Substrates and products: NAD+ + [dinitrogen reductase] -> nicotinamide + ADP-D-ribosyl-[dinitrogen reductase]

Fu, H.A.; Fitzmaurice, W.P.; Roberts, G.P.; Burris, R.H. Cloning and expression of draTG genes from Azospirillum lipoferum (1990), Gene, 86, 95-98.
Organisms: Azospirillum lipoferum
Substrates and products: NAD+ + [dinitrogen reductase] -> nicotinamide + ADP-D-ribosyl-[dinitrogen reductase] (high specificity for acceptor substrate, the only acceptor is dinitrogen reductase)

Fu, H.A.; Hartman, A.; Lowery, R.G.; Fitzmaurice, W.P.; Roberts, G.P.; Burris, R.H. Posttranslational regulatory system for nitrogenase activity in Azospirillum spp (1989), J. Bacteriol., 171, 4679-4685.
Organisms: Azospirillum brasilense, Azospirillum brasilense Sp7, Rhodospirillum rubrum
Substrates and products: NAD+ + [dinitrogen reductase] -> nicotinamide + ADP-D-ribosyl-[dinitrogen reductase] [Azospirillum brasilense, Rhodospirillum rubrum, Azospirillum brasilense Sp7]
Cofactors: ADP (activation) [Azospirillum brasilense]
Metals and ions: Mg2+ (activation) [Azospirillum brasilense]
Temperature optimum: 30 °C (assay at) [Azospirillum brasilense, Rhodospirillum rubrum]

Zhang, Y.; Burris, R.H.; Roberts, G.P. Cloning, sequencing, mutagenesis, and functional characterization of draT and draG genes from Azospirillum brasilense (1992), J. Bacteriol., 174, 3364-3369.
Organisms: Azospirillum brasilense, Rhodospirillum rubrum, Rhodospirillum rubrum UR2
Substrates and products: NAD+ + [dinitrogen reductase] -> nicotinamide + ADP-D-ribosyl-[dinitrogen reductase] [Azospirillum brasilense, Rhodospirillum rubrum, Rhodospirillum rubrum UR2]

Grunwald, S.K.; Lies, D.P.; Roberts, G.P.; Ludden, P.W. Posttranslational regulation of nitrogenase in Rhodospirillum rubrum strains overexpressing the regulatory enzymes dinitrogenase reductase ADP-Ribosyltransferase and dinitrogenase reductase activating glycohydrolase (1995), J. Bacteriol., 177, 628-635.
Organisms: Rhodospirillum rubrum
Reaction and mechanism: NAD+ + [dinitrogen reductase]-L-arginine = nicotinamide + [dinitrogen reductase]-Nomega-alpha-(ADP-D-ribosyl)-L-arginine (regulation of nitrogenase by enzyme and dinitrogenase reductase activating glycohydrolase)

Zhang, Y.; Burris, R.H.; Ludden, P.W.; Roberts, G.P. Comparison studies of dinitrogenase reductase ADP-ribosyl transferase/dinitrogenase reductase activating glycohydrolase regulatory systems in Rhodospirillum rubrum and Azospirillum brasilense (1995), J. Bacteriol., 177, 2354-2359.
Organisms: Azospirillum brasilense, Rhodospirillum rubrum
Reaction and mechanism: NAD+ + [dinitrogen reductase]-L-arginine = nicotinamide + [dinitrogen reductase]-Nomega-alpha-(ADP-D-ribosyl)-L-arginine (regulation of enzyme, signal pathways) [Azospirillum brasilense, Rhodospirillum rubrum]

Halbleib, C.M.; Zhang, Y.; Ludden, P.W. Regulation of dinitrogenase reductase ADP-ribosyltransferase and dinitrogenase reductase-activating glycohydrolase by a redox-dependent conformational change of nitrogenase Fe protein (2000), J. Biol. Chem., 275, 3493-3500.
Organisms: Rhodospirillum rubrum
KM: activity of enzyme depends on the redox status of the Fe4S41+/2+ cluster of nitrogenase Fe protein

Grunwald, S.K.; Ludden, P.W. NAD-dependent crosslinking of dinitrogenase reductase and dinitrogenase reductase ADP-ribosyltransferase from Rhodospirillum rubrum (1997), J. Bacteriol., 179, 3277-3283.
Organisms: Rhodospirillum rubrum
Inhibitors (-): NaCl
Subunits: More chemical cross-linking of enzyme dinitrogenase reductase substrate

Zhang, Y.; Pohlmann, E.L.; Halbleib, C.M.; Ludden, P.W.; Roberts, G.P. Effect of PII and its homolog GlnK on reversible ADP-ribosylation of dinitrogenase reductase by heterologous expression of the Rhodospirillum rubrum dinitrogenase reductase ADP-ribosyl transferase-dinitrogenase reductase-activating glycohydrolase regulatory system in Klebsiella pneumoniae (2001), J. Bacteriol., 183, 1610-1620.
Organisms: Rhodospirillum rubrum
Reaction and mechanism: NAD+ + [dinitrogen reductase]-L-arginine = nicotinamide + [dinitrogen reductase]-Nomega-alpha-(ADP-D-ribosyl)-L-arginine (regulation of nitrogenase by enzyme and dinitrogenase reductase activating glycohydrolase)

Ma, Y.; Ludden, P.W. Role of the dinitrogenase reductase arginine 101 residue in dinitrogenase reductase ADP-ribosyltransferase binding, NAD binding, and cleavage (2001), J. Bacteriol., 183, 250-256.
Organisms: Rhodospirillum rubrum

Kim, K.; Zhang, Y.; Roberts, G.P. Correlation of activity regulation and substrate recognition of the ADP-ribosyltransferase that regulates nitrogenase activity in Rhodospirillum rubrum (1999), J. Bacteriol., 181, 1698-1702.
Organisms: Rhodospirillum rubrum
Variants: enzyme mutants with altered substrate recognition and with altered posttranslational regulation of enzyme activity

Grunwald, S.K.; Ryle, M.J.; Lanzilotta, W.N.; Ludden, P.W. ADP-ribosylation of variants of Azotobacter vinelandii dinitrogenase reductase by Rhodospirillum rubrum dinitrogenase reductase ADP-ribosyltransferase (2000), J. Bacteriol., 182, 2597-2603.
Organisms: Rhodospirillum rubrum

Zhang, Y.; Kim, K.; Ludden, P.W.; Roberts, G.P. Isolation and characterization of drat mutants that have altered regulatory properties of dinitrogenase reductase ADP-ribosyltransferase in Rhodospirillum rubrum (2001), Microbiology, 147, 193-202.
Organisms: Rhodospirillum rubrum
Variants: random PCR mutagenesis, mutants with altered regulatory properties

Huergo, L.F.; Souza, E.M.; Steffens, M.B.; Yates, M.G.; Pedrosa, F.O.; Chubatsu, L.S. Effects of over-expression of the regulatory enzymes DraT and DraG on the ammonium-dependent post-translational regulation of nitrogenase reductase in Azospirillum brasilense (2005), Arch. Microbiol., 183, 209-217.
Organisms: Azospirillum brasilense
Natural substrates and products: NAD+ + [dinitrogen reductase] <=> nicotinamide + ADP-D-ribosyl-[dinitrogen reductase] (enzyme is involved in regulation of nitrogen fixation, enzyme acts together with the dinitrogenase reductase glycohydrolase DraG in posttranslational modification of the nitrogenase involving NH4Cl, overview, regulation of the enzyme, overview)
Substrates and products: NAD+ + [dinitrogen reductase] <=> nicotinamide + ADP-D-ribosyl-[dinitrogen reductase]
Cloning: functional overexpression in Escherichia coli as N-terminally His6-tagged protein, leading to NifH Fe-Protein modification in absence of ammonium, i.e. the recombinant His-tagged enzyme loses its regulation
Purification: recombinant His-tagged enzyme from Escherichia coli by nickel affinity chromatography

Kim, K.; Zhang, Y.; Roberts, G.P. Characterization of altered regulation variants of dinitrogenase reductase-activating glycohydrolase from Rhodospirillum rubrum (2004), FEBS Lett., 559, 84-88.
Organisms: Rhodospirillum rubrum
Natural substrates and products: NAD+ + [dinitrogen reductase] -> nicotinamide + ADP-D-ribosyl-[dinitrogen reductase] (enzyme is involved in posttranslational regulation of the nitrogenase, regulation in relation to dinitrogenase reductase-activating glycohydrolase)
Substrates and products: NAD+ + [dinitrogen reductase] -> nicotinamide + ADP-D-ribosyl-[dinitrogen reductase]
Specific activity: activity in different strains overexpressing mutants of the dinitrogenase reductase-activating glycohydrolase

Huergo, L.F.; Chubatsu, L.S.; Souza, E.M.; Pedrosa, F.O.; Steffens, M.B.; Merrick, M. Interactions between PII proteins and the nitrogenase regulatory enzymes DraT and DraG in Azospirillum brasilense (2006), FEBS Lett., 580, 5232-5236.
Organisms: Azospirillum brasilense
Natural substrates and products: ADP-ribosylation of dinitrogenase reductase, NifH, occurs in response to addition of ammonium to the extracellular medium and is mediated by dinitrogenase reductase ADP-ribosyltransferase, DraT, and reversed by dinitrogenase reductase glycohydrolase, DraG, regulation, overview
Substrates and products: DraT interacts with deuridylylated GlnB, as well as with GlnZ independently of the GlnZ uridylylation status, overview
Cloning: expression of the His-tagged enzyme
Purification: recombinant His-tagged enzyme

Huergo, L.F.; Merrick, M.; Monteiro, R.A.; Chubatsu, L.S.; Steffens, M.B.; Pedrosa, F.O.; Souza, E.M. In vitro interactions between the PII proteins and the nitrogenase regulatory enzymes dinitrogenase reductase ADP-ribosyltransferase (DraT) and dinitrogenase reductase-activating glycohydrolase (DraG) in Azospirillum brasilense (2009), J. Biol. Chem., 284, 6674-6682.
Organisms: Azospirillum brasilense
Activators (+): intracellular fluctuation of the PII ligands play a key role in the post-translational regulation of activity; protein Gln B (regulates DraT activity. GlnB promotes a significant solubilization of HisDraT, which again suggests a possible conformational change in DraT upon GlnB binding. HisDraT has lower affinity for Ni2+ when complexed with GlnB. DraT-GlnB complex is more stable in ADP)
Inhibitors (-): 2-oxoglutarate (destabilizes the DraT-GlnB complex); ATP (destabilizes the DraT-GlnB complex); intracellular fluctuation of the PII ligands play a key role in the post-translational regulation of activity
Subunits: x * 37000, SDS-PAGE
Molecular weight: 37000 Da (x * 37000, SDS-PAGE)
Storage: -80°C
Cloning: plasmids pLHPETDraT and pLHDK5pII co-expressed in Escherichia coli BL21
Purification: HisDraT-GlnB complex formed in vivo purified to homogeneity in the presence of ADP, on Ni2+ column

Heiniger, E.K.; Oda, Y.; Samanta, S.K.; Harwood, C.S. How posttranslational modification of nitrogenase is circumvented in Rhodopseudomonas palustris strains that produce hydrogen gas constitutively (2012), Appl. Environ. Microbiol., 78, 1023-1032.
Organisms: Rhodopseudomonas palustris
Function: malfunction (mutation of draT2 results in inactivation of the nitrogenase posttranslational modification system and in increased H2 production by ammonium-grown NifA cells); physiological function (DraT2 and GlnK2, an NtrC-regulated PII protein, are involved in posttranslational regulation of nitrogenase activity in Rhodopseudomonas palustris)

Moure, V.R.; Danyal, K.; Yang, Z.Y.; Wendroth, S.; Mueller-Santos, M.; Pedrosa, F.O.; Scarduelli, M.; Gerhardt, E.C.; Huergo, L.F.; Souza, E.M.; Seefeldt, L.C. The nitrogenase regulatory enzyme dinitrogenase reductase ADP-ribosyltransferase (DraT) is activated by direct interaction with the signal transduction protein GlnB (2013), J. Bacteriol., 195, 279-286.
Organisms: Azospirillum brasilense
Substrates and products: NAD+ + dinitrogen reductase -> nicotinamide + ADP-D-ribosyl-[dinitrogen reductase] (Fe protein as the acceptor of ADP-ribose)
Metals and ions: Mg2+ (MgADP- required. DraT-GlnB is ineffective in the presence of MgATP2-)
Activators (+): protein GlnB (GlnB, a nitrogen-signaling PII protein, is necessary for DraT activity in the presence of Mg-ADP); protein GlnZ (GlnZ, a nitrogen-signaling PII protein, activates DraT activity)
Inhibitors (-): 2-oxoglutarate
KM: 0.166 mM for NAD+ (pH 7.5, 30°C, Fe protein as the acceptor of ADP-ribose, in the presence of MgADP-)
kcat: 0.501 s-1 for NAD+ (pH 7.5, 30°C, Fe protein as the acceptor of ADP-ribose, in the presence of MgADP-)
kcat/KM: the DraT-GlnB complex is at least 18fold more efficient than DraT purified from Rhodospirillum rubrum; 3.018 mM-1 s-1 for NAD+ (pH 7.5, 30°C, Fe protein as the acceptor of ADP-ribose, in the presence of MgADP-)
pH optimum: 7.5 (assay at)
Temperature optimum: 30 °C (assay at)

Nordlund, S.; Hoegbom, M. ADP-ribosylation, a mechanism regulating nitrogenase activity (2013), FEBS J., 280, 3484-3490.
Organisms: Rhodospirillum rubrum
Natural substrates and products: NAD+ + [Fe protein]-L-arginine -> nicotinamide + [Fe protein]-Nomega-alpha-(ADP-D-ribosyl)-L-arginine
Cofactors: MgADP-
Inhibitors (-): MgATP2-
Subunits: monomer (1 * 30000, SDS-PAGE)
Molecular weight: 30000 Da (1 * 30000, SDS-PAGE)

Moure, V.R.; Sioeberg, C.L.B.; Valdameri, G.; Nji, E.; Oliveira, M.A.S.; Gerdhardt, E.C.M.; Pedrosa, F.O.; Mitchell, D.A.; Seefeldt, L.C.; Huergo, L.F.; Hoegbom, M.; Nordlund, S.; Souza, E.M. The ammonium transporter AmtB and the PII signal transduction protein GlnZ are required to inhibit DraG in Azospirillum brasilense (2019), FEBS J., 286, 1214-1229 .
Organisms: Azospirillum brasilense
Natural substrates and products: NAD+ + [dinitrogen reductase]-L-arginine -> nicotinamide + [dinitrogen reductase]-Nomega-alpha-(ADP-D-ribosyl)-L-arginine

Enzyme: EC 2.4.2.37: NAD+-dinitrogen-reductase ADP-D-ribosyltransferase.
Class: Transferases > Glycosyltransferases > Pentosyltransferases
Synonyms: (adenosine diphosphoribose)transferase, nicotinamide adenine dinucleotide-azoferredoxin, ADP-ribosyltransferase, azoferredoxin ADP-ribosyltransferase, dinitrogenase reductase ADP-ribosyl transferase, dinitrogenase reductase ADP-ribosyltransferase, DRAT, DraT2, NAD-azoferredoxin (ADPribose)transferase, NAD-dinitrogen-reductase ADP-D-ribosyltransferase
Huergo 2005, Names used: dinitrogenase reductase ADP-ribosyltransferase; DRAT
Kim 2004, Protein: several genotypes
Kim 2004, Names used: dinitrogenase reductase ADP-ribosyltransferase; DRAT
Huergo 2006, Protein: several strains
Huergo 2006, Names used: dinitrogenase reductase ADP-ribosyltransferase; DRAT
Huergo 2009, Names used: dinitrogenase reductase ADP-ribosyltransferase; DRAT
Heiniger 2012, Protein: TX73_012435 (Q6N757)
Heiniger 2012, Names used: DraT2
Moure 2013, Protein: draT (Q9JP48)
Moure 2013, Names used: dinitrogenase reductase ADP-ribosyltransferase; DRAT
Nordlund 2013, Protein: draT (P14299)
Nordlund 2013, Names used: dinitrogenase reductase ADP-ribosyl transferase; DRAT
Moure 2019, Names used: dinitrogenase reductase ADP-ribosyl transferase; DRAT